Organism: Mus musculus

Receptors in cell-cell communication lists:
Epha5 (Ephrin type-A receptor 5): listed by Yuzwa 2016

Ligand: EFNA8